MNXR185274: reaction in the MetaNetX namespace

Reaction: Hydroxy-epoxy-icosatrienoates = Hydroperoxy-icosatetraenoates
Not balanced or not checked.

The same reaction in each source database:
- ModelSEED rxn43622: Hydroperoxy-icosatetraenoates = Hydroxy-epoxy-icosatrienoates
